Source: MiMeDB, the Microbial Metabolites Database

## Reactions (main precursor => main product)
L-Serine => Hydrogen Ion; enzyme: Probable bifunctional tRNA threonylcarbamoyladenosine biosynthesis protein; found in 861 microbes, among them labreanum, marisnigri, Methanococcus maripaludis, Methanobrevibacter smithii, Methanococcus vannielii, Haloferax volcanii, Methanothermobacter thermautotrophicus, Archaeoglobus fulgidus, Haloarcula marismortui, Thermoplasma acidophilum, Haloquadratum walsbyi, Methanospirillum hungatei, Methanosphaera stadtmanae, Natronomonas pharaonis, Methanosarcina barkeri, Sulfolobus acidocaldarius, Methanocaldococcus jannaschii, Picrophilus torridus, Methanosarcina mazei, Methanosarcina acetivorans, Thermoplasma volcanium, Halobacterium salinarum, Pyrococcus abyssi, Chlamydia trachomatis, Listeria welshimeri, Clostridium novyi, Mycobacterium smegmatis, Bacillus thuringiensis, thermodenitrificans, Staphylococcus aureus, Clostridium kluyveri, Mycobacterium tuberculosis, beijerinckii, Bacillus cytotoxicus, amyloliquefaciens, Bacillus pumilus, Bacillus weihenstephanensis, Thermoanaerobacter sp. X514, Thermoanaerobacter pseudethanolicus, Clostridium botulinum, Anoxybacillus flavithermus, Bacillus cereus, Listeria monocytogenes, Bacillus anthracis, Geobacillus sp. WCH70, Bacillus subtilis, Paenibacillus polymyxa, Lysinibacillus sphaericus, Geobacillus stearothermophilus, Bacillus licheniformis, Mycobacterium bovis, Escherichia coli, Staphylococcus epidermidis, Myxococcus xanthus, Bacillus megaterium, Mycoplasma genitalium, Thermomonospora curvata, Nostoc sp. PCC 7120, Synechocystis sp. PCC 6803, Streptomyces coelicolor, Streptomyces griseus, Mycobacterium leprae, Clostridium tetani, Bacillus coagulans, Mycoplasma pneumoniae, Streptococcus pneumoniae, pseudotuberculosis, Clostridium perfringens, Chlamydophila felis, Salmonella enterica, Geobacillus kaustophilus, Chlamydophila abortus, Bacillus clausii; source RHEA
L-Threonine => Hydrogen Ion; enzyme: Probable bifunctional tRNA threonylcarbamoyladenosine biosynthesis protein; found in 859 microbes, among them labreanum, marisnigri, Methanococcus maripaludis, Methanobrevibacter smithii, Methanococcus vannielii, Haloferax volcanii, Methanothermobacter thermautotrophicus, Archaeoglobus fulgidus, Haloarcula marismortui, Thermoplasma acidophilum, Haloquadratum walsbyi, Methanospirillum hungatei, Methanosphaera stadtmanae, Natronomonas pharaonis, Methanosarcina barkeri, Sulfolobus acidocaldarius, Methanocaldococcus jannaschii, Picrophilus torridus, Methanosarcina mazei, Methanosarcina acetivorans, Thermoplasma volcanium, Halobacterium salinarum, Pyrococcus abyssi, Chlamydia trachomatis, Listeria welshimeri, Clostridium novyi, Mycobacterium smegmatis, Bacillus thuringiensis, thermodenitrificans, Staphylococcus aureus, Clostridium kluyveri, Mycobacterium tuberculosis, beijerinckii, Bacillus cytotoxicus, amyloliquefaciens, Bacillus pumilus, Bacillus weihenstephanensis, Thermoanaerobacter sp. X514, Thermoanaerobacter pseudethanolicus, Clostridium botulinum, Anoxybacillus flavithermus, Bacillus cereus, Listeria monocytogenes, Bacillus anthracis, Geobacillus sp. WCH70, Bacillus subtilis, Paenibacillus polymyxa, Lysinibacillus sphaericus, Geobacillus stearothermophilus, Bacillus licheniformis, Mycobacterium bovis, Escherichia coli, Staphylococcus epidermidis, Myxococcus xanthus, Bacillus megaterium, Mycoplasma genitalium, Thermomonospora curvata, Nostoc sp. PCC 7120, Synechocystis sp. PCC 6803, Streptomyces coelicolor, Streptomyces griseus, Mycobacterium leprae, Clostridium tetani, Bacillus coagulans, Mycoplasma pneumoniae, Streptococcus pneumoniae, pseudotuberculosis, Clostridium perfringens, Chlamydophila felis, Salmonella enterica, Geobacillus kaustophilus, Chlamydophila abortus, Bacillus clausii; source RHEA

Reaction type: Phosphorylation; Synthesis